Curated chemical-gene interactions, Comparative Toxicogenomics Database
Organism: Solenopsis invicta

Interactions in context:
- [caryophyllene results in increased activity of HSTRPA protein] which results in increased uptake of the compound (PMID 29445768)
- [cinnamaldehyde results in increased activity of HSTRPA protein] which results in increased uptake of the compound (PMID 29445768)
- [citronellal results in increased activity of HSTRPA protein] which results in increased uptake of the compound (PMID 29445768)
- [decanoic acid results in increased activity of HSTRPA protein] which results in increased uptake of the compound (PMID 29445768)
- HSTRPA results in increased uptake of the compound (PMID 29445768)
- [lauric acid results in increased activity of HSTRPA protein] which results in increased uptake of the compound (PMID 29445768)
- [octanoic acid results in increased activity of HSTRPA protein] which results in increased uptake of the compound (PMID 29445768)
- [pelargonic acid results in increased activity of HSTRPA protein] which results in increased uptake of the compound (PMID 29445768)
- [undecanoic acid results in increased activity of HSTRPA protein] which results in increased uptake of the compound (PMID 29445768)

Compound: Calcium (MeSH D002118)
